Organism: Escherichia coli K-12
EC: 4.2.1.113

## Function
Involved in catalytic activity. Converts SHCHC to OSB.

## Reactions catalysed
(1R,6R)-6-hydroxy-2-succinylcyclohexa-2,4-diene-1-carboxylate => 2-succinylbenzoate + Water

Enzyme or complex:  o-succinylbenzoate synthase (o-succinylbenzoate synthase, menC, UniProt P29208)